MNXR156527: Lipopolysaccharide with a long O-antigenconsisting of 15 repeat unitsgroup O:45 export

Reaction: Periplasmic lipopolysaccharide group O:45 with a long O antigen polysaccharide [side 1] = Periplasmic lipopolysaccharide group O:45 with a long O antigen polysaccharide [side 2]
Mass and charge balanced. Transport between compartments.

The same reaction in each source database:
- BiGG EX_LPS45__L_e (Lipopolysaccharide with a long O-antigenconsisting of 15 repeat unitsgroup O:45 export): Periplasmic lipopolysaccharide group O:45 with a long O antigen polysaccharide [model boundary] = Periplasmic lipopolysaccharide group O:45 with a long O antigen polysaccharide [extracellular]
- BiGG LPS45TL (Lipopolysaccharide with long O-antigen consisting of 25 repeat units group O:45 lpt translocase via ATP binding cassette): Periplasmic lipopolysaccharide group O:45 with a long O antigen polysaccharide [extracellular] = Periplasmic lipopolysaccharide group O:45 with a long O antigen polysaccharide [periplasm]
